# cis-1,2-dihydroxycyclohexa-3,4-diene carboxylate dehydrogenase (xylL, PA2515)

Organism: Pseudomonas aeruginosa PAO1
Location: Cytoplasmic
General function: carbon utilization, aromatic compound catabolic process, cellular catabolic process, metabolic process
Specific function: oxidoreductase activity

## Gene Ontology
Function: oxidoreductase activity
Process: carbon utilization; aromatic compound catabolic process; cellular catabolic process; metabolic process